A KEGG ortholog group

## Functional classification
KEGG Orthology (KO) > Brite Hierarchies > Protein families: genetic information processing > Transfer RNA biogenesis
Transfer RNA biogenesis > Eukaryotic type > tRNA modification factors > Methyltransferases

The ortholog described above: tRNA (adenine58-N1)-methyltransferase non-catalytic subunit
KEGG ortholog K03256
Symbol: TRM6, GCD10

## Genes in model organisms
Homo sapiens (human): TRMT6
Mus musculus (house mouse): Trmt6
Drosophila melanogaster (fruit fly): Trmt6
Caenorhabditis elegans (nematode): trmt-6
Saccharomyces cerevisiae (budding yeast): GCD10
Arabidopsis thaliana (thale cress): AT2G45730
Rattus norvegicus (rat): Trmt6
Danio rerio (zebrafish): trmt6
Schizosaccharomyces pombe (fission yeast): trm6
Oryza sativa japonica (Japanese rice): 4334938

## References
Anderson J et al. The Gcd10p/Gcd14p complex is the essential two-subunit tRNA(1-methyladenosine) methyltransferase of Saccharomyces cerevisiae. Proc Natl Acad Sci U S A 97:5173-8 (2000) PMID:10779558
